EXOSC5: pathway-derived functional interactions
Reactome functional interaction network. Organism: Homo sapiens.

- EXOSC5 acts on [activation, catalysis] BMS1, DCAF13, DDX47, DDX49, DDX52, DHX37, EMG1, FBL, FCF1, HEATR1, IMP3, IMP4, KRR1, MPHOSPH10, NOC4L, NOL11, NOL6, NOP14, NOP56, NOP58, PDCD11, PWP2, RCL1, RPS14, RPS2, RPS6, RPS7, RPS9, RRP36, RRP7A, RRP9, SNU13, TBL3, UTP11, UTP14A, UTP15, UTP18, UTP20, UTP25, UTP3, UTP4, UTP6, WDR3, WDR36, WDR43, WDR46, WDR75.
- EXOSC5 acts on [activation, same complex] C1D, EXOSC1, EXOSC2, EXOSC3, EXOSC4, EXOSC6, EXOSC7, EXOSC8, EXOSC9, MPHOSPH6.
- EXOSC5 inhibits (-) and is acted on by [activation, inhibition] ATF4.
- EXOSC5 is functionally linked, without direction, to [same complex, same reaction, shared input] MTREX.
- EXOSC5 is functionally linked, without direction, to [same complex, same reaction] EXOSC10.
- EXOSC5 is functionally linked, without direction, to [same complex, shared input] DCP1A, DCP2, KHSRP, NCBP1, NCBP2, PABPN1, PAPOLG, PARN, RBM26, RBM27, RBM7, SRRT, TNPO1, XRN1, YTHDC1, YTHDC2, ZC3H18, ZC3H3, ZC3H4, ZCCHC8, ZFC3H1, ZFP36, ZFP36L1.
- EXOSC5 is functionally linked, without direction, to [same complex] DIS3, HBS1L, SKIC2, SKIC3, SKIC8, TENT4A, TENT4B, ZCCHC7.